BN 50730
Oryctolagus cuniculus, Comparative Toxicogenomics Database, MeSH C066686

Interactions in context:
- BN 50730 inhibits the reaction [1-O-hexadecyl-2-N-methylcarbamylphosphatidylcholine results in increased expression of PTGS2 mRNA] (PMID 9375567)
- BN 50730 inhibits the reaction [1-O-hexadecyl-2-N-methylcarbamylphosphatidylcholine results in increased expression of PTGS2 protein] (PMID 9375567)
